MNXR115225: [heparan sulfate]-glucosamine 3-sulfotransferase 1

Reaction: adenosine 3',5'-bisphosphate + H(+) + a [heparan sulfate] containing alpha-D-N-sulfoglucosamine 3-O-sulfate = 3'-phosphoadenylyl sulfate + a heparan sulfate containing alpha-D-N-sulfoglucosamine
Mass and charge balanced.
Compounds:
- adenosine 3',5'-bisphosphate (MNXM1103458; chebi:58343), C10H11N5O10P2, charge -4, SMILES NC1=NC=NC2=C1N=CN2[C@@H]1O[C@H](COP(=O)([O-])[O-])[C@@H](OP(=O)([O-])[O-])[C@H]1O
- H(+) (MNXM1; mnx:PROTON), H, charge 1, SMILES [H+]
- a [heparan sulfate] containing alpha-D-N-sulfoglucosamine 3-O-sulfate (MNXM740926; metacycM:Heparan-sulfate-3-N-disulfate), C62H86NO67S4*3, charge -8, SMILES [*]N[C@@H](CO[C@@H]1OC[C@@H](O[C@@H]2O[C@H](CO)[C@H](O)[C@H](O[C@@H]3O[C@H](CO)[C@H](O)[C@H](O[C@@H]4O[C@H](C(=O)[O-])[C@@H](O[C@H]5O[C@H](CO)[C@@H](O[C@H]6O[C@@H](C(=O)[O-])[C@@H](O[C@H]7O[C@H](CO)[C@@H](O[C@H]8O[C@H](C(=O)[O-])[C@@H](O[C@H]9O[C@H](CO)[C@@H](O[C@H]%10O[C@@H](C(=O)[O-])[C@@H](O[*])[C@H](O)[C@H]%10O)[C@H](OS(=O)(=O)[O-])[C@H]9OS(=O)(=O)[O-])[C@H](O)[C@H]8O)[C@H](O)[C@H]7OS(=O)(=O)[O-])[C@H](O)[C@H]6O)[C@H](O)[C@H]5OS(=O)(=O)[O-])[C@H](O)[C@H]4O)[C@H]3O)[C@H]2O)[C@H](O)[C@H]1O)C([*])=O
- 3'-phosphoadenylyl sulfate (MNXM1104555; chebi:58339), C10H11N5O13P2S, charge -4, SMILES NC1=NC=NC2=C1N=CN2[C@@H]1O[C@H](COP(=O)([O-])OS(=O)(=O)[O-])[C@@H](OP(=O)([O-])[O-])[C@H]1O
- a heparan sulfate containing alpha-D-N-sulfoglucosamine (MNXM738954; metacycM:Heparan-sulfate-D-GlcNS), C62H87NO64S3*3, charge -7, SMILES [*]N[C@@H](CO[C@@H]1OC[C@@H](O[C@@H]2O[C@H](CO)[C@H](O)[C@H](O[C@@H]3O[C@H](CO)[C@H](O)[C@H](O[C@@H]4O[C@H](C(=O)[O-])[C@@H](O[C@H]5O[C@H](CO)[C@@H](O[C@H]6O[C@@H](C(=O)[O-])[C@@H](O[C@H]7O[C@H](CO)[C@@H](O[C@H]8O[C@H](C(=O)[O-])[C@@H](O[C@H]9O[C@H](CO)[C@@H](O[C@H]%10O[C@@H](C(=O)[O-])[C@@H](O[*])[C@H](O)[C@H]%10O)[C@H](O)[C@H]9OS(=O)(=O)[O-])[C@H](O)[C@H]8O)[C@H](O)[C@H]7OS(=O)(=O)[O-])[C@H](O)[C@H]6O)[C@H](O)[C@H]5OS(=O)(=O)[O-])[C@H](O)[C@H]4O)[C@H]3O)[C@H]2O)[C@H](O)[C@H]1O)C([*])=O
EC numbers: 2.8.2.23 ([heparan sulfate]-glucosamine 3-sulfotransferase 1); 2.8.2.29 ([heparan sulfate]-glucosamine 3-sulfotransferase 2)

The same reaction in each source database:
- MetaCyc 2.8.2.23-RXN: a heparan sulfate containing alpha-D-N-sulfoglucosamine + 3'-phosphoadenylyl-sulfate => a [heparan sulfate] containing alpha-D-N-sulfoglucosamine 3-O-sulfate + adenosine 3',5'-bisphosphate + H+
- MetaCyc 2.8.2.29-RXN: a heparan sulfate containing alpha-D-N-sulfoglucosamine + 3'-phosphoadenylyl-sulfate => a [heparan sulfate] containing alpha-D-N-sulfoglucosamine 3-O-sulfate + adenosine 3',5'-bisphosphate + H+
